Possible Homo sapiens genes, matched automatically to the figure's text: PIK3R5, PIK3R3, PIK3R6, AKT2, XIAP, AKT1, JAK2, PIK3CD, PIK3CB, PIK3CG, PIK3CA, PIK3R4, AKT3, JAK1, JAK3, TYK2

Caption: Schematic presentation showing leptin mediated signaling pathways. Upon leptin binding with extracellular domain of long isoform leptin receptor activates PI3-kinase/AKT pathway. The activated AKT in turn modulate the expression of antiapoptotic proteins XIAP and Bcl-xL leading to increased cell proliferation and inhibition of apoptosis resulting in initiation and progression of carcinogenesis.
Paper: Role of leptin and its receptors in the pathogenesis of thyroid cancer. Shahab Uddin, et al. Int J Clin Exp Pathol. 2011;4(7):637-643. PMC3209603, Figure 2
Pathway figure: Schematic presentation showing leptin mediated signaling pathways
